Target: STXBP5
Organism: Homo sapiens
Identifier: Q5T5C0
Protein name: Syntaxin-binding protein 5

Regulation collected from pathway and interaction resources:
FOXP3 (Forkhead box protein P3) regulates transcription of STXBP5 [HTRIdb; PMID 20554955]
Binding partners, no direction known: SNAP23 [HPRD, InnateDB; PMID 12832401, 25244094]; STX1A [BioGRID, HINT, HPRD; PMID 9620695, 12832401]; STX4 [HPRD, InnateDB, Lit-BM-17; PMID 12832401, 25244094]

Intercellular roles and location: intracellular, plasma membrane